Causal activity model. Organism: Danio rerio.

1. activity of trim35-28 [PMID 32398256]
   is causally upstream of or within microglia differentiation [PMID 32398256]

Gene products: trim35-28

Model: microglia development enabled by trim35-28 Drer